RHOG: pathway-derived functional interactions
Reactome functional interaction network. Organism: Homo sapiens.

RHOG acts on [activation] RAC1.
RHOG acts on [catalysis] ACTA1, ACTA2, ACTB, ACTBL2, ACTC1, ACTG1, ACTG2, ACTR2.
RHOG is acted on by [activation] IL1RAP, IL1RL1, IL33, IRAK1, IRAK4, MYD88, NGF, NTRK1, TRAF6.
RHOG is acted on by [catalysis] ARHGAP35, GRIK1, GRIK2, GRIK3, GRIK4, GRIK5, GRIN1, GRIN2A, GRIN2B, GRIN2C, GRIN2D, GRIN3A, HAP1, HTT, ITSN1, KALRN, MCF2, PREX1, TRIO.
RHOG is functionally linked, without direction, to [activation, catalysis, inhibition] VAV1, VAV2, VAV3.
RHOG is functionally linked, without direction, to [same complex, shared input] ARHGDIA, ARHGDIB, ARHGDIG, DOCK1, DOCK2, DOCK3, DOCK4, ELMO1, ELMO2, ILK, IQGAP2, KIF5A, KLC1, KLC2, KTN1, MAP3K11, PIK3CA, PIK3R1, PLD1, PLEKHG3.